Pathway figure: Pericyte loss influences Alzheimer-like neurodegeneration in mice
Paper: Pericyte loss influences Alzheimer-like neurodegeneration in mice. Abhay P. Sagare, et al. Nat Commun. 2013 Dec 13;4:2932. PMC3945879, F10

Caption: Within the Aβ pathway (red), pericyte loss in APPsw/0 mice because of PDGFRβ deficiency and/or excessive accumulation of Aβ in pericytes diminishes early in the disease process clearance of soluble Aβ from brain ISF causing an early Aβ accumulation and deposition in the brain, which in turn amplifies the loss of pericytes. Within the vasculature, an Aβ-independent pathway driven by aberrant PDGFRβ signalling in pericytes (blue) leads to accelerated pericyte loss that amplifies blood–brain barrier disruption and microvascular reductions in APPsw/0 mice and the degree of vascular damage. Both pathways acting in parallel lead to an early development of a full spectrum of AD-like pathology in mice including significant Aβ pathology, tau pathology, neuronal degeneration and neuronal loss that are not observed either within the Aβ pathway alone or the vascular Aβ-independent pathway alone.
